# OSBPL1A
Organism: Homo sapiens
Identifier: Q9BXW6
Protein name: Oxysterol-binding protein-related protein 1

Regulation collected from pathway and interaction resources:
AR (Androgen receptor) regulates transcription of OSBPL1A [HTRIdb; PMID 20610535]
FOXP3 (Forkhead box protein P3) regulates transcription of OSBPL1A [HTRIdb; PMID 20554955]
Binding partners, no direction known: MOSPD2 [ELM, HINT, IntAct; PMID 29858488, 33124732]; RAB7A [HINT, IntAct; PMID 30721249]

Intercellular roles and location: intracellular